Organism: Homo sapiens
Source: miRTarBase
Content: experimentally tested microRNA to target interactions; genes are those of the organism named

Repressed targets with strong evidence (1):
- SOX4 (SRY-box transcription factor 4): Immunofluorescence, Immunohistochemistry (IHC), Luciferase reporter assay, qRT-PCR, Western blotting (site uuuuuuuuccuUUCUUUu); PMID 33536061

Weak evidence from CLASH, PMID 23622248 (9):
- TK1 (thymidine kinase 1)
- RAI2 (retinoic acid induced 2)
- LDHB (lactate dehydrogenase B)
- VDAC3 (voltage dependent anion channel 3)
- AADACL3 (arylacetamide deacetylase like 3)
- KIF3C (kinesin family member 3C)
- SKIC3 (SKI3 subunit of superkiller complex)
- ECSIT (ECSIT signaling integrator)
- CSAG1 (chondrosarcoma associated gene 1)

Weak evidence from HITS-CLIP, PMID 19536157 (32):
CACNB2, ACOX1, SWAP70, FBXL17, ATF7IP, CDIPT, NCAN, DCLK3, AMOTL2, ATAD2B, CYBRD1, ADRB1, CHORDC1, RHOH, FAHD1, FGF1, ZHX3, JPH1, HAUS2, MAPKAPK5, RPS6KA1, PCYT1A, ZNF462, GOLGA2, ZBED1,
ZNF454, FUT9, ARL4D, CRCP, CD109, TBL3, TMEM174

Weak evidence from HITS-CLIP, PMID 22927820 (5):
F2R MTMR9 ZSCAN2 ENTPD4 STAC2

Weak evidence from HITS-CLIP, PMID 23313552 (126):
- RNF19B (ring finger protein 19B)
- TLR7 (toll like receptor 7)
- IRAK4 (interleukin 1 receptor associated kinase 4)
- SLC43A3 (solute carrier family 43 member 3)
- HS3ST1 (heparan sulfate-glucosamine 3-sulfotransferase 1)
- CCDC125 (coiled-coil domain containing 125)
- KIAA0930 (KIAA0930)
- GTF2IRD2B (GTF2I repeat domain containing 2B)
- SPRING1 (SREBF pathway regulator in golgi 1)
- CPT1A (carnitine palmitoyltransferase 1A)
- KIAA1549 (KIAA1549)
- ZNF426 (zinc finger protein 426)
- ZNF347 (zinc finger protein 347)
- PCP4L1 (Purkinje cell protein 4 like 1)
- SF3B3 (splicing factor 3b subunit 3)
- ISCA2 (iron-sulfur cluster assembly 2)
- EIF2B2 (eukaryotic translation initiation factor 2B subunit beta)
- CCDC198 (coiled-coil domain containing 198)
- DNAJB13 (DnaJ heat shock protein family (Hsp40) member B13)
- SLC35F5 (solute carrier family 35 member F5)
- LRRD1 (leucine rich repeats and death domain containing 1)
- APEX2 (apurinic/apyrimidinic endodeoxyribonuclease 2)
- NOL9 (nucleolar protein 9)
- DNAL1 (dynein axonemal light chain 1)
- PDHB (pyruvate dehydrogenase E1 subunit beta)
- HOOK3 (hook microtubule tethering protein 3)
- DDI2 (DDI proteasomal shuttling factor 2)
- MICA (MHC class I polypeptide-related sequence A)
- GTF2IRD2 (GTF2I repeat domain containing 2)
- SERINC1 (serine incorporator 1)
- SANBR (SANT and BTB domain regulator of CSR)
- FOXRED2 (FAD dependent oxidoreductase domain containing 2)
- ANKS4B (ankyrin repeat and sterile alpha motif domain containing 4B)
- CCL5 (C-C motif chemokine ligand 5)
- RABGAP1L (RAB GTPase activating protein 1 like)
- ORAI2 (ORAI calcium release-activated calcium modulator 2)
- TRIOBP (TRIO and F-actin binding protein)
- GTF2H3 (general transcription factor IIH subunit 3)
- H2BC11 (H2B clustered histone 11)
- RNF34 (ring finger protein 34)
- CD28 (CD28 molecule)
- C1orf50 (chromosome 1 open reading frame 50)
- ZNF578 (zinc finger protein 578)
- ABCG8 (ATP binding cassette subfamily G member 8)
- HAS2 (hyaluronan synthase 2)
- LDHD (lactate dehydrogenase D)
- XTBD1 (XRN2 binding domain containing 1)
- TNIP3 (TNFAIP3 interacting protein 3)
- LY6G5B (lymphocyte antigen 6 family member G5B)
- QRFPR (pyroglutamylated RFamide peptide receptor)
- ZBTB25 (zinc finger and BTB domain containing 25)
- PTGIS (prostaglandin I2 synthase)
- OSCAR (osteoclast associated Ig-like receptor)
- UBE2V2 (ubiquitin conjugating enzyme E2 V2)
- TIMM10 (translocase of inner mitochondrial membrane 10)
- BHMT2 (betaine--homocysteine S-methyltransferase 2)
- RTN2 (reticulon 2)
- GPRIN3 (GPRIN family member 3)
- NUDT3 (nudix hydrolase 3)
- ACOT9 (acyl-CoA thioesterase 9)
- UBOX5 (U-box domain containing 5)
- PRIM1 (DNA primase subunit 1)
- SLC6A4 (solute carrier family 6 member 4)
- CRISPLD2 (cysteine rich secretory protein LCCL domain containing 2)
- RPL14 (ribosomal protein L14)
- ABHD18 (abhydrolase domain containing 18)
- ESR2 (estrogen receptor 2)
- PLAA (phospholipase A2 activating protein)
- ATP1B3 (ATPase Na+/K+ transporting subunit beta 3)
- CEP104 (centrosomal protein 104)
- ZNF665 (zinc finger protein 665)
- ASB16 (ankyrin repeat and SOCS box containing 16)
- PTPN4 (protein tyrosine phosphatase non-receptor type 4)
- PARD3 (par-3 family cell polarity regulator)
- GEMIN8 (gem nuclear organelle associated protein 8)
- PRXL2A (peroxiredoxin like 2A)
- MTRFR (mitochondrial translation release factor in rescue)
- TMEM127 (transmembrane protein 127)
- MAN2B2 (mannosidase alpha class 2B member 2)
- GK5 (glycerol kinase 5)
- OCIAD1 (OCIA domain containing 1)
- SYNPO2L (synaptopodin 2 like)
- RFK (riboflavin kinase)
- PI4K2B (phosphatidylinositol 4-kinase type 2 beta)
- GNB5 (G protein subunit beta 5)
- RNF115 (ring finger protein 115)
- USP15 (ubiquitin specific peptidase 15)
- TRAF3IP2 (TRAF3 interacting protein 2)
- LGSN (lengsin, lens protein with glutamine synthetase domain)
- GATAD1 (GATA zinc finger domain containing 1)
- ZNF7 (zinc finger protein 7)
- CFAP68 (cilia and flagella associated protein 68)
- FAM153B (family with sequence similarity 153 member B)
- RBM41 (RNA binding motif protein 41)
- MYLK3 (myosin light chain kinase 3)
- SLC25A33 (solute carrier family 25 member 33)
- DNAJB4 (DnaJ heat shock protein family (Hsp40) member B4)
- GPR137B (G protein-coupled receptor 137B)
- SCN2B (sodium voltage-gated channel beta subunit 2)
- SLC7A11 (solute carrier family 7 member 11)
- KCND3 (potassium voltage-gated channel subfamily D member 3)
- PERP (p53 apoptosis effector related to PMP22)
- SH3BP5 (SH3 domain binding protein 5)
- ZMAT3 (zinc finger matrin-type 3)
- WWC1 (WW and C2 domain containing 1)
- BCAS4 (breast carcinoma amplified sequence 4)
- SPEM1 (spermatid maturation 1)
- GDF5-AS1 (GDF5 antisense RNA 1)
- MSH3 (mutS homolog 3)
- VPS53 (VPS53 subunit of GARP complex)
- F2RL1 (F2R like trypsin receptor 1)
- LINC00598 (long independently transcribed non-coding RNA 598)
- FAAP24 (FA core complex associated protein 24)
- DCTN5 (dynactin subunit 5)
- METTL8 (methyltransferase 8, tRNA N3-cytidine)
- MYO1F (myosin IF)
- STX4 (syntaxin 4)
- DRAXIN (dorsal inhibitory axon guidance protein)
- KCNK6 (potassium two pore domain channel subfamily K member 6)
- SGTB (small glutamine rich tetratricopeptide repeat co-chaperone beta)
- MRPL37 (mitochondrial ribosomal protein L37)
- PGM2L1 (phosphoglucomutase 2 like 1)
- AMFR (autocrine motility factor receptor)
- NUGGC (nuclear GTPase, germinal center associated)
- C14orf119 (chromosome 14 open reading frame 119)
- NSUN4 (NOP2/Sun RNA methyltransferase 4)

Weak evidence from HITS-CLIP, PMID 23706177 (1):
- N4BP2L2 (NEDD4 binding protein 2 like 2)

Weak evidence from HITS-CLIP, PMID 23824327 (139):
ALDOA, AMD1, ANKFY1, ANO7, APOH, ARK2C, ASB8, ATCAY, C15orf40, C1orf21, CACNA1A, CACNG6, CD96, CFAP251, CNPPD1, COA8, COL9A2, CSTF1, CXorf38, DEGS1, DHTKD1, DIS3, DNAAF3, DNAJB5, DNASE2,
ELOB, EMC3, EMC7, EMP2, FAM185A, FBLIM1, FFAR4, FGF10, FKBP9, FOXK1, FREM1, GLO1, GNE, GTF2H2C, H2BC8, HILPDA, HIP1, HSPA4L, HTRA1, ICA1L, IP6K2, KCNK10, KLF7, KLHL12, LAIR1,
MANEAL, MAPK14, MCTS1, MFSD11, MFSD2A, MLN, MMAB, MMUT, MON1B, MRTO4, MTRNR2L5, NIPAL1, NPHS1, ODAPH, OPALIN, P2RX7, PAIP2B, PDE6A, PIGM, PIK3C2A, PLCL1, PNO1, PNPLA3, PNRC1, POFUT1,
POLM, POLR1D, PPIL2, PPM1L, PRKAG1, PTAFR, RANGAP1, RBL1, RHOG, RMDN1, RPL24, RRP36, RUSF1, S1PR3, SCO1, SEC14L4, SENP8, SH3BP2, SHE, SLC1A5, SLC33A1, SLC35A3, SLC35F6, SLFN13, SMIM7,
SMURF2, SNX2, SP1, SPIB, SRCAP, SSR3, SUGT1, TBC1D16, TBCA, TCN2, TIMM50, TM4SF5, TMEM33, TMOD2, TMOD3, TNFSF15, TRIM72, TRIP11, TRPV2, TTC31, TTC4, TTPAL, UBE4B, UBN2, VANGL2,
VMAC, VPS45, VXN, WDFY2, WDR53, WFDC6, XIAP, XPOT, YPEL1, ZNF207, ZNF573, ZNF626, ZNF699, ZNF878

Weak evidence from HITS-CLIP, PMID 24906430 (1):
- MYH9 (myosin heavy chain 9)

Weak evidence from HITS-CLIP, PMID 27418678 (12):
C17orf75 ZNF257 MPPE1 CAPZA2 SP2 KLHL3 OLAH MRPS10 FAM241A DNAAF10 LRRC58 DCPH1

Weak evidence from PAR-CLIP, PMID 20371350 (15):
- PSME3 (proteasome activator subunit 3)
- AGMAT (agmatinase (putative))
- ZBTB7A (zinc finger and BTB domain containing 7A)
- YWHAH (tyrosine 3-monooxygenase/tryptophan 5-monooxygenase activation protein eta)
- ATM (ATM serine/threonine kinase)
- TBL1XR1 (TBL1X/Y related 1)
- CCNY (cyclin Y)
- PAWR (pro-apoptotic WT1 regulator)
- SUV39H2 (SUV39H2 histone lysine methyltransferase)
- RUNDC3B (RUN domain containing 3B)
- ZBTB16 (zinc finger and BTB domain containing 16)
- TSC22D4 (TSC22 domain family member 4)
- UQCC6 (ubiquinol-cytochrome c reductase complex assembly factor 6)
- PODXL (podocalyxin like)
- PRELID3B (PRELI domain containing 3B)

Weak evidence from PAR-CLIP, PMID 21572407 (15):
MED16, ANAPC16, CAVIN1, SOCS7, SFXN5, ZNF514, MASTL, CTDSPL, LRIF1, FOXO1, FAM89A, POLR3A, DIS3L, CDK1, DUSP3

Weak evidence from PAR-CLIP, PMID 22012620 (21):
ABHD15, BUB1, DMD, DSN1, FHDC1, GAN, NME6, NUFIP2, OLR1, PLXDC1, PYGO1, RAB30, SCNN1G, SLC8A3, SOD2, SULT1B1, TAFA3, TIPE1, TXK, TXNIP, VCF1

Weak evidence from PAR-CLIP, PMID 22100165 (2):
FAM217B, WDR77

Weak evidence from PAR-CLIP, PMID 22291592 (5):
INO80D KALRN PAH PLAAT3 PTPRT

Weak evidence from PAR-CLIP, PMID 23446348 (41):
- A1CF (APOBEC1 complementation factor)
- AGO3 (argonaute RISC catalytic component 3)
- BCL2L2 (BCL2 like 2)
- BMP8B (bone morphogenetic protein 8b)
- CCDC30 (coiled-coil domain containing 30)
- CEP72 (centrosomal protein 72)
- CFAP418 (cilia and flagella associated protein 418)
- CNKSR3 (CNKSR family member 3)
- COX19 (cytochrome c oxidase assembly factor COX19)
- CYCS (cytochrome c, somatic)
- EFCAB11 (EF-hand calcium binding domain 11)
- EREG (epiregulin)
- FGD6 (FYVE, RhoGEF and PH domain containing 6)
- FXYD5 (FXYD domain containing ion transport regulator 5)
- GGA2 (golgi associated, gamma adaptin ear containing, ARF binding protein 2)
- GPR155 (G protein-coupled receptor 155)
- GPR157 (G protein-coupled receptor 157)
- HMGB1 (high mobility group box 1)
- HYPK (huntingtin interacting protein K)
- INTU (inturned planar cell polarity protein)
- KLHL27 (kelch like family member 27)
- MED18 (mediator complex subunit 18)
- MIXL1 (Mix paired-like homeobox)
- NKD1 (NKD inhibitor of Wnt signaling pathway 1)
- PLPBP (pyridoxal phosphate binding protein)
- PNRC2 (proline rich nuclear receptor coactivator 2)
- PPIP5K2 (diphosphoinositol pentakisphosphate kinase 2)
- QSOX1 (quiescin sulfhydryl oxidase 1)
- RESF1 (retroelement silencing factor 1)
- SERF2 (small EDRK-rich factor 2)
- SIGLEC11 (sialic acid binding Ig like lectin 11)
- SLC16A13 (solute carrier family 16 member 13)
- SOCS5 (suppressor of cytokine signaling 5)
- TMEM134 (transmembrane protein 134)
- TNRC6B (trinucleotide repeat containing adaptor 6B)
- TRIM73 (tripartite motif containing 73)
- TRIM74 (tripartite motif containing 74)
- TTF2 (transcription termination factor 2)
- TTLL12 (tubulin tyrosine ligase like 12)
- ZNF682 (zinc finger protein 682)
- ZNF708 (zinc finger protein 708)

Weak evidence from PAR-CLIP, PMID 23592263 (7):
ARID5B, CDKN1B, CRY2, GNPNAT1, KIF2C, LYPLA2, POGZ

Weak evidence from PAR-CLIP, PMID 23708386 (2):
- SYN3 (synapsin III)
- TOM1L2 (target of myb1 like 2 membrane trafficking protein)

Weak evidence from PAR-CLIP, PMID 24398324 (1):
USP53

Weak evidence from PAR-CLIP, PMID 26701625 (4):
SATB2 RAB3IP SGMS1 SPATA2

Weak evidence from PAR-CLIP, PMID 27292025 (15):
DPP9, DSEL, DSTYK, GDI1, GTF3C4, ISY1, KPNA6, MGAT1, PPIA, PPP2CA, SLC12A6, TRIM65, WSB2, XKR4, ZNF70

microRNA: hsa-miR-186-3p
